Rab34 (MGI:MGI:104606)
Organism: Mus musculus
Type: Gene Ontology causal activity model

Annotated activities:
- Rab34 has GTPase activity [direct assay: PMID 12446704]
- Rab34 has guanyl nucleotide binding [direct assay: PMID 12446704]
- Rab34 acts causally upstream of or within endocytosis [direct assay: PMID 12446704]
- Rab34 has protein binding; input Rilp [physical interaction: PMID 22275436]
Other statements:
- Rab34 (located in early endosome) [direct assay: PMID 12446704]
- Rab34 (located in ruffle) [direct assay: PMID 12446704]